3-xylene
organism not stated, Comparative Toxicogenomics Database, MeSH C031285

3-xylene binds to protein:
- CYP2A6 (PMID 18247580)

Interactions in context:
- 3-xylene binds to [3-xylene binds to CYP2A6 protein] (PMID 18247580)
- 4-xylene binds to [3-xylene binds to CYP2A6 protein] (PMID 18247580)
- CYP2A6 protein results in increased oxidation of 3-xylene (PMID 18247580)
- CYP2E1 protein results in increased oxidation of 3-xylene (PMID 18247580)
